Reciprocal Relationship Between Calcium Signaling and Circadian Clocks: Implications for Calcium Homeostasis, Clock Function, and Therapeutics
Reciprocal Relationship Between Calcium Signaling and Circadian Clocks: Implications for Calcium Homeostasis, Clock Function, and Therapeutics. Javier Cavieres-Lepe, et al. Front Mol Neurosci. 2021;14:666673. PMC8144308, F1

Ca2+signaling modulates the core components of the circadian clock. (A) In Drosophila and mammals, intracellular cytosolic Ca2+ rhythms are regulated by external signals such as light stimuli and neuropeptides. (B) In the SCN, external signals may affect the TTFL via the Gq-Ca2+pathway. In turn, Ca2+signaling via CREB and the regulation of the phosphorylation state (C) and proteasomal degradation (D) of clock proteins, orchestrate the effect of Ca2+ on the circadian clock in Drosophila and mammals. BMAL1, Brain and Muscle ARNT-Like 1, ortholog of Drosophila Cycle gene; CaMK, Ca2+/calmodulin-dependent protein kinase. CLOCK, Circadian Locomotor Output Cycles Kaput; CREB, cAMP response element-binding protein; CRE elements, cAMP response elements; CRY, cryptochrome; E-box, circadian enhancer box; ER, endoplasmic reticulum; PER, PERIOD protein; PKC, protein kinase C; ROR-α, retinoid-related orphan receptor alpha; TIM, TIMELESS protein.

Candidate Drosophila melanogaster genes, from OCR of the figure and alias matching: per, cry, tim
Candidate Homo sapiens genes, from OCR of the figure and alias matching: RORA, BMAL1, CLOCK
Candidate Mus musculus genes, from OCR of the figure and alias matching: Rora, Bmal1, Clock, Tim
